Arginine and Proline Metabolism in Pseudomonas putida
Subsystem of Taffi2014 - Extension of metabolic reconstruction of Pseudomonas putida KT2440 with aerobic pathway of PCBs degradation (BioModels MODEL1407250000), a genome-scale metabolic model of Pseudomonas putida. It holds 26 reactions and 38 genes.

1. glutamate-5-semialdehyde dehydrogenase (G5SD), EC 1.2.1.41
   L-Glutamate 5-phosphate + H+ + NADPH → L-Glutamate 5-semialdehyde + NADP+ + Phosphate  (cytoplasm)
   Genes: PP_4811

2. L-glutamate 5-semialdehyde dehydratase, reversible (G5SADr)
   L-Glutamate 5-semialdehyde ⇌ 1-Pyrroline-5-carboxylate + H2O + H+  (cytoplasm)

3. 1-pyrroline-5-carboxylate dehydrogenase (P5CD), EC 1.5.1.12
   1-Pyrroline-5-carboxylate + 2 H2O + NAD+ → L-Glutamate + H+ + NADH  (cytoplasm)
   Genes: PP_4947
   Evidence: PMID 10613867

4. pyrroline-5-carboxylate reductase (P5CR), EC 1.5.1.2
   1-Pyrroline-5-carboxylate + 2 H+ + NADPH → NADP+ + L-Proline  (cytoplasm)
   Genes: PP_5095

5. Proline dehydrogenase (PROD2), EC 1.5.99.8
   FAD + L-Proline → 1-Pyrroline-5-carboxylate + FADH2 + H+  (cytoplasm)
   Genes: PP_4947
   Evidence: PMID 10613867

6. Prolyl-tRNA synthetase (PROTRS), EC 6.1.1.15
   ATP + L-Proline + tRNA(Pro) → AMP + Diphosphate + L-Prolyl-tRNA(Pro)  (cytoplasm)
   Genes: PP_1205
   Evidence: PMID 12534463

7. Glycine betaine transport via ABC system (periplasm) (GLYBabcpp)
   ATP [cytoplasm] + Glycine betaine [periplasm] + H2O [cytoplasm] → ADP [cytoplasm] + Glycine betaine [cytoplasm] + H+ [cytoplasm] + Phosphate [cytoplasm]
   Genes: (PP_0869 or PP_0871) and (PP_0870) and (PP_0868) or (PP_0295 and PP_0296 and PP_0294)

8. ornithine cyclodeaminase (ORNCD), EC 4.3.1.12
   Ornithine → Ammonium + L-Proline  (cytoplasm)
   Genes: (PP_3190) or (PP_4431) or (PP_3533)
   Evidence: PMID 15103146

9. L-proline transport via ABC system (periplasm) (PROabcpp)
   ATP [cytoplasm] + H2O [cytoplasm] + L-Proline [periplasm] → ADP [cytoplasm] + H+ [cytoplasm] + Phosphate [cytoplasm] + L-Proline [cytoplasm]
   Genes: (PP_0871 or PP_0869) and (PP_0870) and (PP_0868) or (PP_2774 and PP_2775) or (PP_1299) and (PP_1298) and (PP_1297) and (PP_1300) or (PP_0295 and PP_0296 and PP_0294)

10. L-proline transport in via proton symport (periplam) (PROt2pp)
   H+ [periplasm] + L-Proline [periplasm] → H+ [cytoplasm] + L-Proline [cytoplasm]
   Genes: (PP_2914) or (PP_5031)

11. Na+/Proline-L symporter (periplasm) (PROt4pp)
   Sodium [periplasm] + L-Proline [periplasm] → Sodium [cytoplasm] + L-Proline [cytoplasm]
   Genes: PP_4946

12. spermidine synthase (SPMS), EC 2.5.1.16
   S-Adenosylmethioninamine + Putrescine → 5-Methylthioadenosine + H+ + Spermidine  (cytoplasm)

13. Arginine Deiminase (ARGD), EC 3.5.3.6
   L-Arginine + H2O → L-Citrulline + Ammonium  (cytoplasm)
   Genes: PP_1001

14. argininosuccinate synthase (ARGSS), EC 6.3.4.5
   L-Aspartate + ATP + L-Citrulline → AMP + N(omega)-(L-Arginino)succinate + H+ + Diphosphate  (cytoplasm)
   Genes: PP_1088

15. argininosuccinate lyase (ARGSL), EC 4.3.2.1
   N(omega)-(L-Arginino)succinate ⇌ L-Arginine + Fumarate  (cytoplasm)
   Genes: PP_0184

16. arginine decarboxylase (ARGDC), EC 4.1.1.19
   L-Arginine + H+ → Agmatine + CO2  (cytoplasm)
   Genes: PP_0567
   Evidence: PMID 12634339

17. Arginyl-tRNA synthetase (ARGTRS), EC 6.1.1.19
   L-Arginine + ATP + tRNA(Arg) → AMP + L-Arginyl-tRNA(Arg) + Diphosphate  (cytoplasm)
   Genes: PP_5089
   Evidence: PMID 12534463

18. L-Arginine pyruvate transaminase (ARUH), EC 2.6.1.84
   L-Arginine + Pyruvate ⇌ L-Alanine + 2-Oxoarginine  (cytoplasm)
   Genes: PP_3721
   Evidence: PMID 17416670

19. Oxoarginine decarboxylase (OARGDC), EC 4.1.1.75
   H+ + 2-Oxoarginine → CO2 + 4-Guanidinobutanal  (cytoplasm)
   Genes: PP_1394
   Evidence: PMID 17416670

20. 4-Guanidinobutanoate (GDBTALDH), EC 1.2.1.54
   4-Guanidinobutanal + H2O + NAD+ → 4-Guanidinobutanoate + 2 H+ + NADH  (cytoplasm)
   Genes: PP_5278
   Evidence: PMID 17416670

21. 4-guanidinobutanoate amidinohydrolase (GUDBUTNAH), EC 3.5.3.7
   4-Guanidinobutanoate + H2O → 4-Aminobutanoate + Urea  (cytoplasm)
   Genes: PP_4523
   Evidence: PMID 17416670

22. Arginine succinyltransferase (AST), EC 2.3.1.109
   L-Arginine + Succinyl-CoA → CoA + H+ + N2-Succinyl-L-arginine  (cytoplasm)
   Genes: PP_4479 and PP_4480

23. Succinylarginine dihydrolase (SADH), EC 2.6.1.69
   2 H2O + 2 H+ + N2-Succinyl-L-arginine → CO2 + 2 Ammonium + N2-Succinyl-L-ornithine  (cytoplasm)
   Genes: PP_4477

24. Succinylornithine transaminase (SOTA), EC 2.6.1.81
   2-Oxoglutarate + N2-Succinyl-L-ornithine → L-Glutamate + N2-Succinyl-L-glutamate 5-semialdehyde  (cytoplasm)
   Genes: PP_4481

25. Succinylglutamic semialdehyde dehydrogenase (SGSAD), EC 1.2.1.71
   H2O + NAD+ + N2-Succinyl-L-glutamate 5-semialdehyde → 2 H+ + NADH + N2-Succinyl-L-glutamate  (cytoplasm)
   Genes: PP_4478

26. Succinylglutamate desuccinylase (SGDS), EC 3.5.1.96
   H2O + N2-Succinyl-L-glutamate → L-Glutamate + Succinate  (cytoplasm)
   Genes: PP_4475